2,4,6-trichlorophenol degradation (MetaCyc pathway)

11 reactions in ModelSEED biochemistry, ordered through shared intermediates.

1. O2 + 2 H+ + FADH2 + 2,4,6-Trichlorophenol => H2O + FAD + Cl- + 2,6-Dichlorohydroquinone
  RXN-10074.c, rxn20840
2. O2 + H+ + FADH2 + 2,6-Dichlorohydroquinone => H2O + FAD + Cl- + 6-Chlorohydroxyquinol
  RXN-10076.c, rxn20841
3. O2 + 6-Chlorohydroxyquinol => 2 H+ + 2-Chloromaleylacetate
  6-Chlorobenzene-1,2,4-triol:oxygen 7S,8S-oxidoreductase, rxn03493
4. NADH + 2-Chloromaleylacetate <=> NAD + Cl- + Maleylacetate
  R05355, rxn06904; EC 1.3.1.32
5. NADH + H+ + Maleylacetate => NAD + 3-Oxoadipate
  3-oxoadipate:NAD+ oxidoreductase, rxn02141; EC 1.3.1.32; dG'0 -15.5 +/- 0.4 kcal/mol (eQuilibrator)
6. 3-Oxoadipate + NAD-P-OR-NOP <=> H+ + Maleylacetate + NADH-P-OR-NOP
  maleylacetate reductase, rxn20159; EC 1.3.1.32
7. NADPH + H+ + Maleylacetate => NADP + 3-Oxoadipate
  3-oxoadipate:NADP+ oxidoreductase, rxn02142; EC 1.3.1.32; dG'0 -15.5 +/- 0.4 kcal/mol (eQuilibrator)
8. NAD-P-OR-NOP + 5-chloro-3-oxoadipate <=> H+ + 2-Chloromaleylacetate + NADH-P-OR-NOP
  unnamed reaction, rxn42998
9. 5-chloro-3-oxoadipate <=> H+ + Cl- + Maleylacetate
  unnamed reaction, rxn44247
10. O2 + 2 FADH2 + 2,4,6-Trichlorophenol => H2O + 2 FAD + Cl- + 2,6-Dichlorohydroquinone
  unnamed reaction, rxn48105
11. O2 + 2 FADH2 + 2,6-Dichlorohydroquinone => H2O + 2 FAD + H+ + Cl- + 6-Chlorohydroxyquinol
  unnamed reaction, rxn43095

Classes: Chloroaromatic Compound Degradation; Chlorinated Compound Degradation; Aromatic Compound Degradation; Degradation/Utilization/Assimilation